MNXR109720: N,N,N-trimethylamine,NADPH:oxygen oxidoreductase (N-oxide-forming)

Reaction: trimethylamine + O2 + NADPH = NADP(+) + trimethylamine N-oxide + H2O
Mass and charge balanced.
Compounds:
- trimethylamine (MNXM1094294; chebi:58389), C3H10N, charge 1, SMILES C[NH+](C)C
- O2 (MNXM735438; chebi:15379), O2, charge 0, SMILES O=O
- NADPH (MNXM738702; chebi:57783), C21H26N7O17P3, charge -4, SMILES NC(=O)C1=CN([C@@H]2O[C@H](COP(=O)([O-])OP(=O)([O-])OC[C@H]3O[C@@H](N4C=NC5=C4N=CN=C5N)[C@H](OP(=O)([O-])[O-])[C@@H]3O)[C@@H](O)[C@H]2O)C=CC1
- NADP(+) (MNXM5; chebi:58349), C21H25N7O17P3, charge -3, SMILES NC(=O)C1=CC=C[N+]([C@@H]2O[C@H](COP(=O)([O-])OP(=O)([O-])OC[C@H]3O[C@@H](N4C=NC5=C4N=CN=C5N)[C@H](OP(=O)([O-])[O-])[C@@H]3O)[C@@H](O)[C@H]2O)=C1
- trimethylamine N-oxide (MNXM736072; chebi:15724), C3H9NO, charge 0, SMILES C[N+](C)(C)[O-]
- H2O (WATER; mnx:WATER), H2O, charge 0, SMILES [H]O[H]
EC numbers: 1.14.13.148 (trimethylamine monooxygenase); 1.14.13.8 (flavin-containing monooxygenase)

The same reaction in each source database:
- KEGG R05623 (N,N,N-trimethylamine,NADPH:oxygen oxidoreductase (N-oxide-forming)): Trimethylamine + NADPH + H+ + Oxygen <=> Trimethylamine N-oxide + NADP+ + H2O
- MetaCyc RXN-12900: trimethylamine + dioxygen + NADPH => trimethylamine N-oxide + H2O + NADP+
- Rhea 31979: trimethylamine + NADPH + O2 = trimethylamine N-oxide + NADP(+) + H2O
- SABIO-RK 12494: H+ + NADPH + O2 + Trimethylamine = H2O + NADP+ + Trimethylamine N-oxide
- ModelSEED rxn39508 (N,N,N-trimethylamine,NADPH:oxygen oxidoreductase (N-oxide-forming)): NADPH + O2 + (CH3)3N = H2O + NADP + (CH3)3NO
- VMH HMR_9514: O2 + Nicotinamide adenine dinucleotide phosphate - reduced + Trimethylamine => Water + Nicotinamide adenine dinucleotide phosphate + Trimethylamine N-Oxide
